Vehicle Emissions (part 6 of 8)
Mus musculus, Comparative Toxicogenomics Database, MeSH D001335

- NFE2L2 protein results in decreased susceptibility to Vehicle Emissions (PMID 11437637)
- Vehicle Emissions analog results in increased expression of and affects the localization of NFE2L2 protein (PMID 15322212)
- [Vehicle Emissions results in increased abundance of Particulate Matter] which affects the expression of NFE2L2 protein (PMID 29709705)
- [Vehicle Emissions results in increased abundance of Particulate Matter] which affects the localization of NFE2L2 protein (PMID 33008094)
- [Vehicle Emissions results in increased abundance of Particulate Matter] which results in increased expression of NFE2L2 mRNA (PMID 22401859)
- [Vehicle Emissions results in increased abundance of Particulate Matter] which results in increased expression of NFE2L2 protein (PMID 22401859, 38768936)
- [NFKBIE gene mutant form affects the susceptibility to Vehicle Emissions] which results in increased expression of NFKBIE mRNA (PMID 21222557, 21222557)
- [Vehicle Emissions results in increased abundance of Particulate Matter] which results in increased expression of NGF mRNA (PMID 34609516)
- [lipopolysaccharide, E coli O55-B5 co-treated with Vehicle Emissions] results in increased expression of NGP mRNA (PMID 15522845)
- Acetylcysteine inhibits the reaction [Vehicle Emissions results in increased expression of NLRP3 protein] (PMID 28814068)
- [Vehicle Emissions results in increased abundance of Particulate Matter] which results in increased expression of NMB mRNA (PMID 36246901)
- [Vehicle Emissions results in increased abundance of Particulate Matter] which results in increased expression of NNAT mRNA (PMID 34429070)
- astaxanthine inhibits the reaction [[Vehicle Emissions results in increased abundance of Particulate Matter] which results in increased expression of NOS2 mRNA] (PMID 33008094)
- astaxanthine inhibits the reaction [[Vehicle Emissions results in increased abundance of Particulate Matter] which results in increased expression of NOS2 protein] (PMID 33008094)
- [Vehicle Emissions results in increased abundance of Particulate Matter] which results in increased expression of NOS2 mRNA (PMID 33008094)
- [Vehicle Emissions results in increased abundance of Particulate Matter] which results in increased expression of NOS2 protein (PMID 33008094)
- [Vehicle Emissions results in increased abundance of Particulate Matter] which results in increased expression of NOS3 mRNA (PMID 36246901)
- [Vehicle Emissions results in increased abundance of Particulate Matter] which results in increased expression of NPR1 mRNA (PMID 36246901)
- [Vehicle Emissions results in increased abundance of Particulate Matter] which results in increased expression of NPY2R mRNA (PMID 34429070)
- [Vehicle Emissions analog co-treated with Coal Tar analog co-treated with Tobacco Smoke Pollution analog] results in increased expression of NQO1 mRNA (PMID 22935520)
- [Vehicle Emissions analog co-treated with Coal Tar analog] results in increased expression of NQO1 mRNA (PMID 22935520)
- [Vehicle Emissions results in increased abundance of Particulate Matter] which results in increased expression of NQO1 mRNA (PMID 22401859)
- [Vehicle Emissions results in increased abundance of Particulate Matter] which results in increased expression of NR1H4 mRNA (PMID 34609516)
- [Vehicle Emissions results in increased abundance of Particulate Matter] which results in increased expression of NR2F2 mRNA (PMID 34429070)
- [Vehicle Emissions results in increased abundance of Particulate Matter] which results in increased expression of NR4A1 mRNA (PMID 36246901)
- [Vehicle Emissions results in increased abundance of Particulate Matter] which results in increased expression of NRP2 mRNA (PMID 34429070)
- [Vehicle Emissions results in increased abundance of Particulate Matter] which affects the expression of NT5EL mRNA (PMID 36293318)
- [Vehicle Emissions results in increased abundance of Particulate Matter] which results in increased expression of NTN1 mRNA (PMID 34429070)
- [Vehicle Emissions results in increased abundance of Particulate Matter] which results in increased expression of NTNG1 mRNA (PMID 34429070)
- Dietary Fats promotes the reaction [[Gasoline co-treated with Vehicle Emissions] results in decreased expression of OCLN protein] (PMID 31132127)
- [Gasoline co-treated with Vehicle Emissions] results in decreased expression of OCLN protein (PMID 31132127)
- [Gonadal Hormones deficiency co-treated with Vehicle Emissions] results in decreased expression of OCLN protein (PMID 33373663)
- [Vehicle Emissions results in increased abundance of Particulate Matter] which results in decreased expression of OCLN mRNA (PMID 38056096)
- [Vehicle Emissions results in increased abundance of Particulate Matter] which results in increased expression of OLFM4 mRNA (PMID 34429070)
- [Vehicle Emissions results in increased abundance of Particulate Matter] which affects the expression of OR11M3 mRNA (PMID 36293318)
- [Vehicle Emissions results in increased abundance of Particulate Matter] which results in decreased expression of OR6C216 mRNA (PMID 34429070)
- [Vehicle Emissions results in increased abundance of Particulate Matter] which results in increased expression of OSER1 mRNA (PMID 34429070)
- [Vehicle Emissions results in increased abundance of Particulate Matter] which results in increased susceptibility to OVAL protein (PMID 24365139)
- [[Vehicle Emissions results in increased abundance of Particulate Matter] which results in increased susceptibility to OVAL protein] which results in increased expression of TNF mRNA (PMID 24365139)
- [[Vehicle Emissions results in increased abundance of Particulate Matter] which results in increased susceptibility to OVAL protein] which results in increased secretion of TNF protein (PMID 24365139)
- [[Vehicle Emissions results in increased abundance of Particulate Matter] which results in increased susceptibility to OVAL protein] which results in increased susceptibility to Methacholine Chloride (PMID 24365139)
- [[Ozone results in increased oxidation of Vehicle Emissions] which results in increased chemical synthesis of Aerosols] which results in decreased expression of OXTR mRNA (PMID 25361045)
- [Vehicle Emissions results in increased abundance of Particulate Matter] which results in increased expression of OXTR mRNA (PMID 34609516)
- [Vehicle Emissions results in increased abundance of Particulate Matter] which results in increased expression of P2RY1 mRNA (PMID 34429070)
- [Vehicle Emissions results in increased abundance of Particulate Matter] which results in decreased expression of P2RY6 mRNA (PMID 31568751)
- [P4HB gene mutant form affects the susceptibility to Vehicle Emissions] which results in decreased expression of P4HB mRNA (PMID 21222557, 21222557)
- [Vehicle Emissions results in increased abundance of Particulate Matter] which results in decreased expression of PADI6 mRNA (PMID 34429070)
- [Vehicle Emissions results in increased abundance of Particulate Matter] which results in increased expression of PANX1 mRNA (PMID 31568751)
- [Vehicle Emissions results in increased abundance of Particulate Matter] which results in increased expression of PBK mRNA (PMID 34429070)
- [Vehicle Emissions results in increased abundance of Particulate Matter] which results in increased expression of PCDH8 mRNA (PMID 34429070)
- Acetylcysteine inhibits the reaction [[Vehicle Emissions results in increased abundance of Particulate Matter] which results in increased expression of PCNA protein] (PMID 31551408)
- [Vehicle Emissions results in increased abundance of Particulate Matter] which results in increased expression of PCNA protein (PMID 31551408)
- [Vehicle Emissions results in increased abundance of Particulate Matter] which results in increased expression of PDE2A mRNA (PMID 34429070, 36246901)
- [Vehicle Emissions results in increased abundance of Particulate Matter] which results in increased expression of PDE3B mRNA (PMID 34429070)
- [Vehicle Emissions results in increased abundance of Particulate Matter] which results in decreased expression of PDGFB mRNA (PMID 36246901)
- [PDGFRA gene mutant form affects the susceptibility to Vehicle Emissions] which results in decreased expression of PDGFRA mRNA (PMID 21222557, 21222557)
- [Vehicle Emissions results in increased abundance of Particulate Matter] which results in increased expression of PDGFRA mRNA (PMID 34429070)
- [Vehicle Emissions results in increased abundance of Particulate Matter] which results in decreased expression of PDIA3 mRNA (PMID 31568751)
- [Vehicle Emissions results in increased abundance of Particulate Matter] which results in increased expression of PEG12 mRNA (PMID 34429070)
- [Vehicle Emissions results in increased abundance of Particulate Matter] which results in increased expression of PGAP1 mRNA (PMID 34429070)
- [Vehicle Emissions results in increased abundance of Particulate Matter] which results in increased expression of PIGZ mRNA (PMID 34429070)
- [Vehicle Emissions results in increased abundance of Particulate Matter] which results in increased expression of PLBD2 mRNA (PMID 34429070)
- [Vehicle Emissions results in increased abundance of Particulate Matter] which results in decreased expression of PLCL2 mRNA (PMID 36246901)
- [Vehicle Emissions results in increased abundance of Particulate Matter] which results in increased expression of PLCXD3 mRNA (PMID 34429070)
- [Vehicle Emissions results in increased abundance of Particulate Matter] which results in decreased expression of PLET1 mRNA (PMID 31568751)
- [PLIN2 gene mutant form affects the susceptibility to Vehicle Emissions] which results in decreased expression of PLIN2 mRNA (PMID 21222557, 21222557)
- [PLS3 gene mutant form affects the susceptibility to Vehicle Emissions] which results in decreased expression of PLS3 mRNA (PMID 21222557, 21222557)
- [Vehicle Emissions results in increased abundance of Particulate Matter] which results in increased expression of POU3F1 mRNA (PMID 34429070)
- [Vehicle Emissions results in increased abundance of Particulate Matter] which results in increased expression of PRICKLE1 mRNA (PMID 34429070)
- [Vehicle Emissions results in increased abundance of Particulate Matter] which results in increased expression of PRKAG2 mRNA (PMID 36246901)
- [Vehicle Emissions results in increased abundance of Particulate Matter] which results in increased expression of PRNP mRNA (PMID 36246901)
- [Vehicle Emissions results in increased abundance of Particulate Matter] which results in increased expression of PROCR mRNA (PMID 31568751)
- [Vehicle Emissions results in increased abundance of Particulate Matter] which results in decreased expression of PSEN2 mRNA (PMID 36246901)
- [Vehicle Emissions results in increased abundance of Particulate Matter] which results in increased expression of PSMB1 protein (PMID 29709705)
- [Vehicle Emissions results in increased abundance of Particulate Matter] which results in increased expression of PSMB2 protein (PMID 29709705)
- [Vehicle Emissions results in increased abundance of Particulate Matter] which results in increased expression of PSMB5 protein (PMID 29709705)
- [Vehicle Emissions results in increased abundance of Particulate Matter] which results in increased expression of PSMB8 protein (PMID 29709705)
- [Vehicle Emissions results in increased abundance of Particulate Matter] which results in increased expression of PSMB9 protein (PMID 29709705)
- [Vehicle Emissions results in increased abundance of Particulate Matter] which results in decreased expression of PTGER4 mRNA (PMID 36246901)
- [Vehicle Emissions results in increased abundance of Particulate Matter] which results in increased expression of PTGR1 mRNA (PMID 31568751)
- astaxanthine inhibits the reaction [[Vehicle Emissions results in increased abundance of Particulate Matter] which results in increased expression of PTGS2 mRNA] (PMID 33008094)
- Dexamethasone inhibits the reaction [Vehicle Emissions results in increased expression of PTGS2 protein] (PMID 18187276)
- Vehicle Emissions analog inhibits the reaction [Lipopolysaccharides results in increased expression of PTGS2 mRNA] (PMID 15551400)
- Vehicle Emissions analog promotes the reaction [Lipopolysaccharides results in increased expression of PTGS2 mRNA] (PMID 15551400)
- [Vehicle Emissions results in increased abundance of Particulate Matter] which results in increased expression of PTGS2 mRNA (PMID 33008094)
- [Vehicle Emissions results in increased abundance of Particulate Matter] which results in decreased expression of PTMA mRNA (PMID 31568751)
- [PTP4A3 gene mutant form affects the susceptibility to Vehicle Emissions] which results in decreased expression of PTP4A3 mRNA (PMID 21222557, 21222557)
- [Vehicle Emissions results in increased abundance of Particulate Matter] which results in increased expression of PTPN5 mRNA (PMID 34609516)
- [lipopolysaccharide, E coli O55-B5 co-treated with Vehicle Emissions] results in increased expression of PTPRG mRNA (PMID 15522845)
- [Vehicle Emissions results in increased abundance of Particulate Matter] which results in increased expression of PYGM mRNA (PMID 36246901)
- [Vehicle Emissions results in increased abundance of Particulate Matter] which results in increased expression of PZP mRNA (PMID 34609516)
- [RAB40C gene mutant form affects the susceptibility to Vehicle Emissions] which results in increased expression of RAB40C mRNA (PMID 21222557, 21222557)
- [Vehicle Emissions results in increased abundance of Particulate Matter] which affects the expression of RAET1A mRNA (PMID 36293318)
- [Vehicle Emissions results in increased abundance of Particulate Matter] which results in increased expression of RALGDS mRNA (PMID 31568751)
- [RAMP2 gene mutant form affects the susceptibility to Vehicle Emissions] which results in decreased expression of RAMP2 mRNA (PMID 21222557, 21222557)
- [Vehicle Emissions results in increased abundance of Particulate Matter] which results in increased expression of RAMP3 mRNA (PMID 34429070)
- [Vehicle Emissions results in increased abundance of Particulate Matter] which results in increased expression of RAPGEF4 mRNA (PMID 36246901)
- [Antigens, Dermatophagoides co-treated with Vehicle Emissions] results in increased expression of RARRES2 protein (PMID 26773141)
- [RBM7 gene mutant form affects the susceptibility to Vehicle Emissions] which results in decreased expression of RBM7 mRNA (PMID 21222557, 21222557)
- [Vehicle Emissions results in increased abundance of Particulate Matter] which results in increased expression of RBPMS mRNA (PMID 34429070)
- Vehicle Emissions promotes the reaction [lipopolysaccharide, E coli O55-B5 affects the localization of RELA protein] (PMID 11991888)
- [Vehicle Emissions results in increased abundance of Particulate Matter] which results in increased expression of RGS6 mRNA (PMID 34429070)
- [Vehicle Emissions results in increased abundance of Particulate Matter] which affects the expression of ROS1 mRNA (PMID 36293318)
- [Vehicle Emissions results in increased abundance of Particulate Matter] which results in decreased expression of RPL41 mRNA (PMID 31568751)
- [Vehicle Emissions results in increased abundance of Particulate Matter] which results in increased expression of RPS13-PS2 mRNA (PMID 34429070)
- [Vehicle Emissions results in increased abundance of Particulate Matter] which results in decreased expression of RPS19 mRNA (PMID 31568751)
- [Vehicle Emissions results in increased abundance of Particulate Matter] which results in decreased expression of RPS28 mRNA (PMID 31568751)
- [Vehicle Emissions results in increased abundance of Particulate Matter] which results in decreased expression of RPS29 mRNA (PMID 31568751)
- [Vehicle Emissions results in increased abundance of Particulate Matter] which results in increased expression of RPS4L mRNA (PMID 34429070)
- [Vehicle Emissions results in increased abundance of Particulate Matter] which results in decreased expression of RSKR mRNA (PMID 34429070)
- [Vehicle Emissions results in increased abundance of Particulate Matter] which results in decreased expression of RUNX2 mRNA (PMID 36246901)
- [S100A4 gene mutant form affects the susceptibility to Vehicle Emissions] which results in decreased expression of S100A4 mRNA (PMID 21222557, 21222557)
- [lipopolysaccharide, E coli O55-B5 co-treated with Vehicle Emissions] results in increased expression of S100A8 mRNA (PMID 15522845)
- [Vehicle Emissions results in increased abundance of Particulate Matter] which results in decreased expression of S100A8 mRNA (PMID 31568751)
- [lipopolysaccharide, E coli O55-B5 co-treated with Vehicle Emissions] results in increased expression of S100A9 mRNA (PMID 15522845)
- Vehicle Emissions promotes the reaction [lipopolysaccharide, E coli O55-B5 results in increased expression of S100A9 mRNA] (PMID 15522845)
- [Vehicle Emissions results in increased abundance of Particulate Matter] which results in decreased expression of S100A9 mRNA (PMID 31568751)
- [lipopolysaccharide, E coli O55-B5 co-treated with Vehicle Emissions] results in increased expression of SAA3 mRNA (PMID 15522845)
- [Vehicle Emissions results in increased abundance of Particulate Matter] which results in decreased expression of SCAMP5 mRNA (PMID 36246901)
- [Fatty Acids, Omega-3 deficiency co-treated with Vehicle Emissions] results in increased expression of SCD1 mRNA (PMID 29175182)
- [Vehicle Emissions results in increased abundance of Particulate Matter] which results in decreased expression of SCD4 mRNA (PMID 30975218)
- [Vehicle Emissions results in increased abundance of Particulate Matter] which results in increased expression of SCN5A mRNA (PMID 34429070)
- [Vehicle Emissions results in increased abundance of Particulate Matter] which results in increased expression of SDC2 mRNA (PMID 34429070)
- [SDCBP gene mutant form affects the susceptibility to Vehicle Emissions] which results in decreased expression of SDCBP mRNA (PMID 21222557, 21222557)
- [Vehicle Emissions results in increased abundance of Particulate Matter] which results in increased expression of SEL1L3 mRNA (PMID 34429070)
- [lipopolysaccharide, E coli O55-B5 co-treated with Vehicle Emissions] results in increased expression of SEMA4G mRNA (PMID 15522845)
- [Vehicle Emissions results in increased abundance of Particulate Matter] which results in increased expression of SEPTIN4 mRNA (PMID 34429070)
- [SERP1 gene mutant form affects the susceptibility to Vehicle Emissions] which results in decreased expression of SERP1 mRNA (PMID 21222557, 21222557)
- [Vehicle Emissions results in increased abundance of Particulate Matter] which results in increased expression of SERPINA3K mRNA (PMID 34609516)
- [lipopolysaccharide, E coli O55-B5 co-treated with Vehicle Emissions] results in increased expression of SERPINA3M mRNA (PMID 15522845)
- [lipopolysaccharide, E coli O55-B5 co-treated with Vehicle Emissions] results in increased expression of SERPINA3N mRNA (PMID 15522845)
- [Vehicle Emissions results in increased abundance of Particulate Matter] which results in decreased expression of SET mRNA (PMID 36246901)
- [Vehicle Emissions results in increased abundance of Particulate Matter] which results in decreased expression of SGMS2 mRNA (PMID 36246901)
- [Vehicle Emissions results in increased abundance of Particulate Matter] which results in decreased expression of SHISAL2B mRNA (PMID 34429070)
- [Vehicle Emissions results in increased abundance of Particulate Matter] which results in increased expression of SLC16A14 mRNA (PMID 34609516)
- [SLC1A3 gene mutant form affects the susceptibility to Vehicle Emissions] which results in increased expression of SLC1A3 mRNA (PMID 21222557, 21222557)
- [Vehicle Emissions results in increased abundance of Particulate Matter] which results in decreased expression of SLC25A13 mRNA (PMID 36246901)
- [Vehicle Emissions results in increased abundance of Particulate Matter] which results in decreased expression of SLC25A34 mRNA (PMID 30975218)
- [Vehicle Emissions results in increased abundance of Particulate Matter] which results in increased expression of SLC30A1 mRNA (PMID 36246901)
- [Vehicle Emissions results in increased abundance of Particulate Matter] which results in increased expression of SLC40A1 mRNA (PMID 31568751)
- [Vehicle Emissions results in increased abundance of Particulate Matter] which results in increased expression of SLC7A11 mRNA (PMID 31568751)
- [Vehicle Emissions results in increased abundance of Particulate Matter] which results in increased expression of SLC7A3 mRNA (PMID 34429070)
- [lipopolysaccharide, E coli O55-B5 co-treated with Vehicle Emissions] results in increased expression of SLFN4 mRNA (PMID 15522845)
- [Vehicle Emissions results in increased abundance of Particulate Matter] which results in increased expression of SMC4 mRNA (PMID 34429070)
- [Vehicle Emissions results in increased abundance of Particulate Matter] which results in increased expression of SMOC1 mRNA (PMID 34429070)
- [Vehicle Emissions results in increased abundance of Particulate Matter] which results in increased expression of SMPD1 mRNA (PMID 36246901)
- [Vehicle Emissions results in increased abundance of Particulate Matter] which results in increased expression of SNORA52 mRNA (PMID 34609516)
- [lipopolysaccharide, E coli O55-B5 co-treated with Vehicle Emissions] results in increased expression of SOD2 mRNA (PMID 15522845)
- [Vehicle Emissions results in increased abundance of Particulate Matter] which results in increased expression of SORL1 mRNA (PMID 34429070)
- [Vehicle Emissions results in increased abundance of Particulate Matter] which affects the expression of SOWAHD mRNA (PMID 36293318)
- [Vehicle Emissions results in increased abundance of Particulate Matter] which results in decreased expression of SPCS2 mRNA (PMID 31568751)
- fumonisin B1 inhibits the reaction [Vehicle Emissions results in increased expression of SPHK1 mRNA] (PMID 27376354)
- [SPON1 gene mutant form affects the susceptibility to Vehicle Emissions] which results in decreased expression of SPON1 mRNA (PMID 21222557, 21222557)
- [Vehicle Emissions results in increased abundance of Particulate Matter] which results in decreased expression of SPP1 mRNA (PMID 31568751)
- [Vehicle Emissions results in increased abundance of Particulate Matter] which results in increased expression of SPRED2 mRNA (PMID 31568751)
- [Vehicle Emissions results in increased abundance of Particulate Matter] which results in increased expression of SPRED3 mRNA (PMID 34429070)
- [Vehicle Emissions results in increased abundance of Particulate Matter] which results in increased expression of SPRR2A1 mRNA (PMID 34609516)
- [Vehicle Emissions results in increased abundance of Particulate Matter] which results in increased expression of SPRR2A2 mRNA (PMID 34609516)
- [Vehicle Emissions results in increased abundance of Particulate Matter] which results in decreased expression of SPTBN2 mRNA (PMID 36246901)
- [Vehicle Emissions results in increased abundance of Particulate Matter] which results in increased expression of SRCIN1 mRNA (PMID 36246901)
- [SRGN gene mutant form affects the susceptibility to Vehicle Emissions] which results in decreased expression of SRGN mRNA (PMID 21222557, 21222557)
- [Vehicle Emissions results in increased abundance of Particulate Matter] which results in increased expression of SRXN1 mRNA (PMID 31568751)
- [Vehicle Emissions results in increased abundance of Particulate Matter] which affects the expression of SSXB8 mRNA (PMID 36293318)
- [Vehicle Emissions results in increased abundance of Particulate Matter] which results in decreased expression of STX1A mRNA (PMID 36246901)
- [Vehicle Emissions results in increased abundance of Particulate Matter] which results in decreased expression of STX3 mRNA (PMID 36246901)
- [Vehicle Emissions results in increased abundance of Particulate Matter] which results in decreased expression of SUDS3 mRNA (PMID 34429070)
- [Vehicle Emissions results in increased abundance of Particulate Matter] which results in increased expression of SULT6B2 mRNA (PMID 34609516)
- [Vehicle Emissions results in increased abundance of Particulate Matter] which results in increased expression of SUSD5 mRNA (PMID 34429070)
- [Vehicle Emissions results in increased abundance of Particulate Matter] which results in increased expression of SV2A mRNA (PMID 36246901)
- [Vehicle Emissions results in increased abundance of Particulate Matter] which results in decreased expression of TAGLN2 mRNA (PMID 31568751)
- [TBC1D15 gene mutant form affects the susceptibility to Vehicle Emissions] which results in decreased expression of TBC1D15 mRNA (PMID 21222557, 21222557)
- [Vehicle Emissions results in increased abundance of Particulate Matter] which results in decreased expression of TBXAS1 mRNA (PMID 36246901)
- [Vehicle Emissions results in increased abundance of Particulate Matter] which results in increased expression of TCERG1L mRNA (PMID 34609516)
- [Vehicle Emissions results in increased abundance of Particulate Matter] which results in decreased expression of TCIRG1 mRNA (PMID 36246901)
- [Vehicle Emissions results in increased abundance of Particulate Matter] which results in increased expression of TCP11 mRNA (PMID 36246901)
- [TERF1 gene mutant form affects the susceptibility to Vehicle Emissions] which results in increased expression of TERF1 mRNA (PMID 21222557, 21222557)
- [TERF1 gene mutant form affects the susceptibility to Vehicle Emissions] which results in increased expression of TERF1 protein (PMID 21222557, 21222557)
- Acetylcysteine inhibits the reaction [[Vehicle Emissions results in increased abundance of Particulate Matter] which results in increased expression of TET1 protein] (PMID 31551408)
- [Vehicle Emissions results in increased abundance of Particulate Matter] which results in increased expression of TET1 protein (PMID 31551408)
- [Vehicle Emissions results in increased abundance of Particulate Matter] which results in increased expression of TFEC mRNA (PMID 31568751)
- [Vehicle Emissions results in increased abundance of Particulate Matter] which results in decreased expression of TFRC mRNA (PMID 30975218)
- Dietary Fats promotes the reaction [[Gasoline co-treated with Vehicle Emissions] results in increased secretion of TGFB1 protein] (PMID 31132127)
- [Vehicle Emissions results in increased abundance of Particulate Matter] which results in decreased expression of TGFB1 mRNA (PMID 36246901)
- [lipopolysaccharide, E coli O55-B5 co-treated with Vehicle Emissions] results in increased expression of TGTP1 mRNA (PMID 15522845)
- [Vehicle Emissions results in increased abundance of Particulate Matter] which results in decreased expression of THBS1 mRNA (PMID 36246901)
- [Vehicle Emissions results in increased abundance of Particulate Matter] which results in decreased expression of THEMIS2 mRNA (PMID 31568751)
- [Vehicle Emissions results in increased abundance of Particulate Matter] which results in increased expression of THRB mRNA (PMID 34429070)
- [Vehicle Emissions results in increased abundance of Particulate Matter] which results in decreased expression of TJP1 mRNA (PMID 38056096)
- astaxanthine inhibits the reaction [[Vehicle Emissions results in increased abundance of Particulate Matter] which results in increased expression of TLR2 mRNA] (PMID 33008094)
- Vehicle Emissions analog promotes the reaction [lipopolysaccharide, E coli O55-B5 results in increased expression of TLR2 mRNA] (PMID 12832678)
- [Vehicle Emissions results in increased abundance of Particulate Matter] which results in decreased expression of TLR2 mRNA (PMID 36246901)
- [Vehicle Emissions results in increased abundance of Particulate Matter] which results in increased expression of TLR2 mRNA (PMID 33008094)
- astaxanthine inhibits the reaction [[Vehicle Emissions results in increased abundance of Particulate Matter] which results in increased expression of TLR4 mRNA] (PMID 33008094)
- lupeol inhibits the reaction [[Vehicle Emissions results in increased abundance of Particulate Matter] which results in increased expression of TLR4 protein] (PMID 39067743)
- TLR4 gene mutant form results in increased susceptibility to Vehicle Emissions (PMID 29107071)
- TLR4 protein affects the reaction [[Vehicle Emissions results in increased abundance of Particulate Matter] which results in increased expression of TNF protein] (PMID 39067743)
- [Vehicle Emissions analog co-treated with lipopolysaccharide, E coli O55-B5] results in increased expression of TLR4 mRNA (PMID 12832678)
- [Vehicle Emissions results in increased abundance of Particulate Matter] which results in increased expression of TLR4 mRNA (PMID 33008094)
- [Vehicle Emissions results in increased abundance of Particulate Matter] which results in increased expression of TLR4 protein (PMID 39067743)
